SynGO synapse annotation of Rpl11
Organism: Rattus norvegicus
Type: Gene Ontology causal activity model
Rationale: 14/5/2018 Pim rule: NAS_CPLX_1 rationale: Polyribosomes are present in dendritic spines (PMID:12165474, electron microscopy). RL11 is a generally accepted constituent of the ribosome. No functions of RL11 are known independent from the ribosomal complex. Inference to term 'ribosome (GO:0005840)' part_of 'postsynapse (GO:0098794)' is trivial. C_ref CC: PMID:12165474 (dendritic spine head) P_inf CC: SynGO ID #620 P_inf CC additional: - Bayes et al.(2012), PMID:23071613, TableS1, prep:psd - Collins et al.(2006), PMID:16635246, consensus, prep:psd - Distler et al.(2014), PMID:25211037, Table S1, prep:synapse Complex membership: RL10 protein is a fixed member of the 60S ribosomal subunit complex. - Shown in crystal structure (PMID:28138070, see Fig.1, name: ul5) - GO annotations to 'structural constituent of ribosome' (ISO and IEA). Experimental description: "PSD fractions were prepared from rat forebrains largely as previously described (4, 9)." p. 21004 8/8/2017 Pim - Proteomics database search returned human RL11 protein, but this is a problem with the data base search configuration.

Annotated activities:
1. activity of Rpl11 [author statement without traceable support: PMID 15020595]
   occurs in: ribosome (part of postsynapse) [PMID 15020595]

Gene products: Rpl11